MNXR180837: sulfolipid synthase (16:0/16:0)

Reaction: UDP (MNXM1102128) + Sulfoquinovosyldiacylglycerol (dihexadecanoyl, n-C16:0) (MNXM683356) = 1,2-dihexadecanoyl-sn-glycerol (MNXM3132) + UDP-alpha-D-6-sulfoquinovose (MNXM3379)
Not balanced or not checked.
Compounds:
- UDP (MNXM1102128; chebi:58223), C9H11N2O12P2, charge -3, SMILES O=C1C=CN([C@@H]2O[C@H](COP(=O)([O-])OP(=O)([O-])[O-])[C@@H](O)[C@H]2O)C(=O)N1
- Sulfoquinovosyldiacylglycerol (dihexadecanoyl, n-C16:0) (MNXM683356; seedM:cpd30553)
- 1,2-dihexadecanoyl-sn-glycerol (MNXM3132; chebi:82929), C35H68O5, charge 0, SMILES CCCCCCCCCCCCCCCC(=O)OC[C@H](CO)OC(=O)CCCCCCCCCCCCCCC
- UDP-alpha-D-6-sulfoquinovose (MNXM3379; chebi:60009), C15H21N2O19P2S, charge -3, SMILES O=C1C=CN([C@@H]2O[C@H](COP(=O)([O-])OP(=O)([O-])O[C@H]3O[C@H](CS(=O)(=O)[O-])[C@@H](O)[C@H](O)[C@H]3O)[C@@H](O)[C@H]2O)C(=O)N1

The same reaction in each source database:
- ModelSEED rxn35088 (sulfolipid synthase (16:0/16:0); R_SQDGS160): UDP-6-sulfoquinovose + 1,2-Diacyl-sn-glycerol dihexadecanoyl = UDP + H+ + Sulfoquinovosyldiacylglycerol (dihexadecanoyl, n-C16:0)
